Pathway figure: A model for PacC subcellular trafficking in response to ambient pH
Paper: Ambient pH Signaling Regulates Nuclear Localization of the Aspergillus nidulans PacC Transcription Factor. José M. Mingot, et al. Mol Cell Biol. 2001 Mar;21(5):1688-1699. PMC86715, F11

Caption: A model for PacC subcellular trafficking in response to ambient pH. Newly synthesized PacC adopts a protease-inaccessible, closed conformation, which is unable to enter into the nucleus. When the growth environment is alkaline, a signal is transmitted by the pal gene pathway. Reception of this signal by PacC switches the protein to an open conformation, in which PacC is accessible to proteolytic processing. We favor a model in which processing takes place exclusively in the cytosolic compartment (see text). The processed protein would be transported into the nucleus, where it activates expression of alkaline genes and represses that of acidic genes. A fraction of full-length PacC, most likely representing protein in the open conformation which escapes processing, is able to enter the nucleus. Because definitive evidence for the cytosolic localization of PacC processing is lacking, the possibility of nuclear processing is indicated by a question mark. However, we note that quick transfer into the nucleus of unprocessed polypeptides in the open conformation would protect them from processing if this were exclusively cytosolic, which would explain why, even with the most extreme C-terminally truncating pacCc alleles under alkaline growth conditions, a fraction of the full-length product appears unprocessed.
